ADCY7
Type: protein
Organism: Homo sapiens
Identifier: P51828
Protein name: Adenylate cyclase type 7

Curated causal relations that act on it:
NF1 (Neurofibromin) up-regulates ADCY7 (indirect).
  Evidence (PMID 24431436; Homo sapiens, neuron): Nf1encodes neurofibromin, a protein with multiple functions including ras inactivation (ras gtpase-activating protein or rasgap) and adenylyl cyclase (ac) activation

PRKCD (Protein kinase C delta type) up-regulates the activity of ADCY7 by phosphorylation.
  Evidence (PMID 12454008; Homo sapiens): Immunoprecipitation data indicated that PKCdelta could bind and directly phosphorylate AC7.